alpha-D-glucopyranosyl-diphosphoundecaprenol (cpd23569) in ModelSEED biochemistry

formula C61H100O12P2, charge -2, mass 1088.0; SMILES C/C=C(/C)CC/C=C(/C)CC/C=C(/C)CC/C=C(/C)CC/C=C(/C)CC/C=C(/C)CC/C=C(/C)CC/C=C(/C)CC/C=C(\C)CC/C=C(\C)CC/C=C(\C)COP(=O)([O-])OP(=O)([O-])O[C@H]1O[C@H](CO)[C@@H](O)[C@H](O)[C@H]1O; InChIKey YNTXUOTYVPQLEH-XLRJZGPESA-L

Synonyms: alpha-D-Glc-PP-Und; alpha-D-glucose-diphosphoundecaprenol; alpha-D-glucosyl-diphosphoundecaprenol; undecaprenol-diphosphate-glucose

MetaCyc CPD-12773

Formed in:
- di-trans,poly-cis-Undecaprenyl phosphate + UDP-GLUCOSE <=> UMP + alpha-D-glucopyranosyl-diphosphoundecaprenol (rxn22138, EC 2.7.8.31)
- UDP-glucose + di-trans,poly-cis-Undecaprenyl phosphate <=> UMP + alpha-D-glucopyranosyl-diphosphoundecaprenol (rxn37093, EC 2.7.8.31)
Consumed in:
- alpha-D-glucopyranosyl-diphosphoundecaprenol + UDP-GLUCOSE <=> UDP + H+ + D-Glc-beta-(1,4)-Glc-alpha-1-diphosphoundecaprenol (rxn22140, EC 2.4.1.-)
- UDP-glucose + alpha-D-glucopyranosyl-diphosphoundecaprenol <=> UDP + H+ + D-Glc-beta-(1,4)-Glc-alpha-1-diphosphoundecaprenol (rxn37094, EC 2.4.1.-)
- alpha-D-glucopyranosyl-diphosphoundecaprenol + GDP-beta-L-fucose <=> GDP + H+ + alpha-L-Fuc-(1->3)-alpha-D-Glc-PP-Und (rxn60240)